MNXR180688: enoyl-[acyl-carrier-protein] reductase (NADH) ((11Z)-n-C18:1)

Reaction: NADH + Trans-3-cis-11-vacceoyl-[acyl-carrier protein] = cis-octadec-11-enoyl-[acyl-carrier protein] + NAD(+)
Not balanced or not checked.

The same reaction in each source database:
- ModelSEED rxn34714 (enoyl-[acyl-carrier-protein] reductase (NADH) ((11Z)-n-C18:1); R_EAR181x): NADH + H+ + trans-3-cis-11-vacceoyl-[acyl-carrier protein] = NAD + cis-octadec-11-enoyl-[acyl-carrier protein]
